Organism: Vibrio vulnificus (strain YJ016)

Sub-pathway: CoA from (R)-pantothenate
Step 1 of 5: Pantothenate kinase, gene coaA (VV3168), UniProt Q7MGQ9, EC 2.7.1.33
  (R)-pantothenate + ATP = (R)-4'-phosphopantothenate + ADP + H(+) [RHEA:16373]
  Location: Cytoplasm
  Evidence for the pathway: by sequence model
Step 2 of 5: Coenzyme A biosynthesis bifunctional protein CoaBC, gene coaBC (VV0283), UniProt Q7MPS9, EC 4.1.1.36, 6.3.2.5
  N-[(R)-4-phosphopantothenoyl]-L-cysteine + H(+) = (R)-4'-phosphopantetheine + CO2 [RHEA:16793]
  (R)-4'-phosphopantothenate + L-cysteine + CTP = N-[(R)-4-phosphopantothenoyl]-L-cysteine + CMP + diphosphate + H(+) [RHEA:19397]
  Cofactors: Mg(2+), FMN
  Evidence for the pathway: by sequence model
Step 3 of 5: Coenzyme A biosynthesis bifunctional protein CoaBC, gene coaBC (VV0283), UniProt Q7MPS9, EC 4.1.1.36, 6.3.2.5
  N-[(R)-4-phosphopantothenoyl]-L-cysteine + H(+) = (R)-4'-phosphopantetheine + CO2 [RHEA:16793]
  (R)-4'-phosphopantothenate + L-cysteine + CTP = N-[(R)-4-phosphopantothenoyl]-L-cysteine + CMP + diphosphate + H(+) [RHEA:19397]
  Cofactors: Mg(2+), FMN
  Evidence for the pathway: by sequence model
Step 4 of 5: Phosphopantetheine adenylyltransferase, gene coaD (VV0292), UniProt Q7MPS0, EC 2.7.7.3
  (R)-4'-phosphopantetheine + ATP + H(+) = 3'-dephospho-CoA + diphosphate [RHEA:19801]
  Cofactors: Mg(2+)
  Location: Cytoplasm
  Function: Reversibly transfers an adenylyl group from ATP to 4'-phosphopantetheine, yielding dephospho-CoA (dPCoA) and pyrophosphate.
  Evidence for the pathway: by sequence model
Step 5 of 5: Dephospho-CoA kinase, gene coaE (VV2782), UniProt Q7MHT5, EC 2.7.1.24
  3'-dephospho-CoA + ATP = ADP + CoA + H(+) [RHEA:18245]
  Location: Cytoplasm
  Function: Catalyzes the phosphorylation of the 3'-hydroxyl group of dephosphocoenzyme A to form coenzyme A.
  Evidence for the pathway: by sequence model

Pathway: coenzyme A biosynthesis (cofactor biosynthesis) in Vibrio vulnificus (strain YJ016).
